yybP-ykoY regulon
Salmonella typhimurium LT2, RegPrecise 3

Regulator family: RF00080
Regulog: yybP-ykoY - Enterobacteriales
Regulator type: RNA regulatory element
Size: 2 genes in 2 operons
Method: comparative genomics reconstruction; positions are relative to the first gene's start codon

Regulated operons:
- ykoY. Element: TTACGCGCAAAGGGG... at -214 (score 66.6). Genes: ykoY (STM3224): Membrane protein TerC, possibly involved in tellurium resistance.
- COG1971. Element: GCGCCGTCAATTGGG... at -158 (score 59.1). Genes: COG1971 (STM1834): Putative membrane protein, COG1971.
